AGO1 (eukaryotic translation initiation factor 2C, 1)
Signalling relations curated in SPIKE. Organism: Homo sapiens.

Upstream: MIR107 inhibits (-) AGO1. Western blot [Wang 2010, PMID 20042474]
Interacts with: IPO8 [PMID 19167051]; PRNP [PMID 18482256]; DICER1 (Y2H) [PMID 12526743, 17145710]; AGO2 (IP) [PMID 17932509]